# NACHT, LRR and PYD domains-containing protein 1 (gene NLRP1, UniProt Q9C000, HMDBP13952); also called Caspase recruitment domain-containing protein 7, Death effector filament-forming ced-4-like apoptosis protein, Nucleotide-binding domain and caspase recruitment domain

Organism: Homo sapiens
EC: 3.4.-.-, 3.6.4.-
Specific function: Acts as the sensor component of the NLRP1 inflammasome, which mediates inflammasome activation in response to various pathogen-associated signals, leading to subsequent pyroptosis (PubMed:22665479, PubMed:12191486, PubMed:17349957, PubMed:27662089, PubMed:31484767, PubMed:33093214). Inflammasomes are supramolecular complexes that assemble in the cytosol in response to pathogens and other damage-associated signals and play critical roles in innate immunity and inflammation (PubMed:22665479, PubMed:12191486, PubMed:17349957). Acts as a recognition receptor (PRR): recognizes specific pathogens and other damage-associated signals, such as cleavage by human rhinoviruses 14 and 16 (HRV-14 and HRV-16), double-stranded RNA or Val-boroPro inhibitor, and mediates the formation of the inflammasome polymeric complex composed of NLRP1, CASP1 and PYCARD/ASC (PubMed:22665479, PubMed:12191486, PubMed:17349957, PubMed:30291141, PubMed:33243852, PubMed:33093214). In response to pathogen-associated signals, the N-terminal part of NLRP1 is degraded by the proteasome, releasing the cleaved C-terminal part of the protein (NACHT, LRR and PYD domains-containing protein 1, C-terminus), which polymerizes and associates with PYCARD/ASC to initiate the formation of the inflammasome complex: the NLRP1 inflammasome recruits pro-caspase-1 (proCASP1) and promotes caspase-1 (CASP1) activation, which subsequently cleaves and activates inflammatory cytokines IL1B and IL18 and gasdermin-D (GSDMD), leading to pyroptosis (PubMed:22665479, PubMed:12191486, PubMed:17349957, PubMed:32051255, PubMed:33093214). Activation of NLRP1 inflammasome is also required for HMGB1 secretion; the active cytokines and HMGB1 stimulate inflammatory responses (PubMed:22801494). Binds ATP and shows ATPase activity (PubMed:11113115, PubMed:15212762, PubMed:33243852). Plays an important role in antiviral immunity and inflammation in the human airway epithelium (PubMed:33093214). Specifically recognizes a number of pathogen-associated signals: upon infection by human rhinoviruses 14 and 16 (HRV-14 and HRV-16), NLRP1 is cleaved and activated which triggers NLRP1-dependent inflammasome activation and IL18 secretion (PubMed:33093214). Positive-strand RNA viruses such as. Semliki forest virus and long dsRNA activate the NLRP1 inflammasome, triggering IL1B release in a NLRP1-dependent fashion (PubMed:33243852). Acts as a direct sensor for long dsRNA and thus RNA virus infection (PubMed:33243852). May also be activated by muramyl dipeptide (MDP), a fragment of bacterial peptidoglycan, in a NOD2-dependent manner (PubMed:18511561).Constitutes the precusor of the NLRP1 inflammasome, which mediates autoproteolytic processing within the FIIND domain to generate the N-terminal and C-terminal parts, which are associated non-covalently in absence of pathogens and other damage-associated signals.Regulatory part that prevents formation of the NLRP1 inflammasome: in absence of pathogens and other damage-associated signals, interacts with the C-terminal part of NLRP1 (NACHT, LRR and PYD domains-containing protein 1, C-terminus), preventing activation of the NLRP1 inflammasome (PubMed:33093214). In response to pathogen-associated signals, this part is ubiquitinated and degraded by the proteasome, releasing the cleaved C-terminal part of the protein, which polymerizes and forms the NLRP1 inflammasome (PubMed:33093214).Constitutes the active part of the NLRP1 inflammasome (PubMed:33093214). In absence of pathogens and other damage-associated signals, interacts with the N-terminal part of NLRP1 (NACHT, LRR and PYD domains-containing protein 1, N-terminus), preventing activation of the NLRP1 inflammasome (PubMed:33093214). In response to pathogen-associated signals, the N-terminal part of NLRP1 is degraded by the proteasome, releasing this form, which polymerizes and associates with PYCARD/ASC to form of the NLRP1 inflammasome complex: the NLRP1 inflammasome complex then directly recruits pro-caspase-1 (proCASP1) and promotes caspase-1 (CASP1) activation, leading to gasdermin-D (GSDMD) cleavage and subsequent pyroptosis (PubMed:33093214).It is unclear whether is involved in inflammasome formation. It is not cleaved within the FIIND domain, does not assemble into specks, nor promote IL1B release (PubMed:22665479). However, in an vitro cell-free system, it has been shown to be activated by MDP (PubMed:17349957).
Domains: CARD (PF00619), NACHT (PF05729), LRR_6 (PF13516), NLRC4_HD2 (PF17776), NOD2_WH (PF17779), PYRIN (PF02758), FIIND (PF13553)

## Pathways
NOD-like receptor signaling pathway (map04621)

## Gene Ontology
Biological process: defense response to virus; viral reproduction; regulation of inflammatory response; activation of cysteine-type endopeptidase activity involved in apoptotic process; regulation of apoptotic process; inflammatory response; apoptotic process; neuron apoptotic process; defense response to bacterium; positive regulation of interleukin-1 beta production; response to muramyl dipeptide; antiviral innate immune response; NLRP1 inflammasome complex assembly; pyroptosis; self proteolysis
Cellular component: cytosol; nucleus; nucleoplasm; NLRP1 inflammasome complex; inflammasome complex
Molecular function: ATP binding; ATPase activity; enzyme binding; double-stranded RNA binding; double-stranded DNA binding; protein domain specific binding; cysteine-type endopeptidase activator activity involved in apoptotic process

## References
PMID 14702039, PMID 15489334, PMID 16625196, PMID 17974005, PMID 10231032, PMID 22801494, PMID 18511561, PMID 17349957, PMID 33420028, PMID 33420033, PMID 11270363, PMID 11250163, PMID 11076957, PMID 11113115, PMID 22665479, PMID 12191486, PMID 15285719, PMID 15212762, PMID 17418785, PMID 17431422, PMID 17164409, PMID 19651869, PMID 22087307, PMID 16439990, PMID 24439873, PMID 26347139, PMID 26086088, PMID 31525884, PMID 32051255, PMID 33243852, PMID 14527388, PMID 17377159, PMID 23349227, PMID 27662089, PMID 27965258, PMID 31484767, PMID 33093214